U1 small nuclear ribonucleoprotein A
KEGG ortholog K11091
Symbol: SNRPA

## Pathways
  Spliceosome (map03040)

## Functional classification
  KEGG Orthology (KO) > Brite Hierarchies > Protein families: genetic information processing > Spliceosome
  Spliceosome > Complex A > U1 snRNP components > U1 snRNP specific factors
  Spliceosome > Complex B > U1 snRNP components > U1 snRNP specific factors

## Genes in model organisms
  Homo sapiens (human): SNRPA
  Mus musculus (house mouse): Gm21559, Gm5161, Snrpa, Gm8587
  Arabidopsis thaliana (thale cress): U1A
  Rattus norvegicus (rat): Snrpa
  Danio rerio (zebrafish): snrpa
  Oryza sativa japonica (Japanese rice): OsJ_17170

## References
  Lutz CS et al. The snRNP-free U1A (SF-A) complex(es): identification of the largest subunit as PSF, the polypyrimidine-tract binding protein-associated splicing factor. RNA 4:1493-9 (1998) PMID:9848648
